Organism: Homo sapiens

Regulation collected from pathway and interaction resources:
- ATM (Serine-protein kinase ATM) acts on [this gene product] [SPIKE; PMID 17525332]
- ATR (Serine/threonine-protein kinase ATR) acts on [this gene product] [SPIKE; PMID 18077418]
- Signalling regulators without a cited paper, each activates [this gene product]: TNFSF13 [Wang]
- AR (Androgen receptor) regulates transcription of [this gene product] [HTRIdb; PMID 20610535]
- ESR1 (Estrogen receptor) regulates transcription of [this gene product] [HTRIdb; PMID 18414489]
- FOXP3 (Forkhead box protein P3) regulates transcription of [this gene product] [HTRIdb; PMID 20554955]
- MYC (Myc proto-oncogene protein) regulates transcription of [this gene product] [HTRIdb; PMID 18414489]
- Binding partners, no direction known: YWHAG [DOMINO, HINT, HPRD, IntAct, SPIKE; PMID 15324660, 17353931, 33961781, 35271311, 36931259, 17145710]

Intercellular roles and location: intracellular

Target: ZBTB21
Identifier: Q9ULJ3
Protein name: Zinc finger and BTB domain-containing protein 21